Organism: Homo sapiens
EC: 2.7.11.1

Function
Serine/threonine protein kinase which activates checkpoint signaling upon double strand breaks (DSBs), apoptosis and genotoxic stresses such as ionizing ultraviolet A light (UVA), thereby acting as a DNA damage sensor. Recognizes the substrate consensus sequence [ST]-Q. Phosphorylates 'Ser-139' of histone variant H2AX/H2AFX at double strand breaks (DSBs), thereby regulating DNA damage response mechanism. Also plays a role in pre-B cell allelic exclusion, a process leading to expression of a single immunoglobulin heavy chain allele to enforce clonality and monospecific recognition by the B-cell antigen receptor (BCR) expressed on individual B-lymphocytes. After the introduction of DNA breaks by the RAG complex on one immunoglobulin allele, acts by mediating a repositioning of the second allele to pericentromeric heterochromatin, preventing accessibility to the RAG complex and recombination of the second allele. Also involved in signal transduction and cell cycle control. May function as a tumor suppressor. Necessary for activation of ABL1 and SAPK. Phosphorylates DYRK2, CHEK2, p53/TP53, FANCD2, NFKBIA, BRCA1, CTIP, nibrin (NBN), TERF1, RAD9 and DCLRE1C. May play a role in vesicle and/or protein transport. Could play a role in T-cell development, gonad and neurological function. Plays a role in replication-dependent histone mRNA degradation. Binds DNA ends. Phosphorylation of DYRK2 in nucleus in response to genotoxic stress prevents its MDM2-mediated ubiquitination and subsequent proteasome degradation. Phosphorylates ATF2 which stimulates its function in DNA damage response.

Enzyme or complex: ATM homodimer complex (Serine-protein kinase ATM, ATM, UniProt Q13315)